ACS1 (SGD:S000000050)
Organism: Saccharomyces cerevisiae S288C
Type: Gene Ontology causal activity model

Annotated activities:
- ACS1 has acetyl-CoA synthetase activity; input ATP; input coenzyme A [direct assay: PMID 8910545]
- ACS1 has acid-ammonia (or amide) ligase activity; input L-cysteine; input acetate; output N-acyl-L-amino acid [direct assay: PMID 18305111]
- ACS1 acts in pyruvate fermentation to acetate [mutant phenotype: PMID 1363452]
- ACS1 acts in acetyl-CoA biosynthetic process [direct assay: PMID 8910545]
Other statements:
- ACS1 (located in cytosol) [direct assay: PMID 9711835]
- ACS1 (located in mitochondrion) [high throughput direct assay: PMID 16823961]